Coronary vascular smooth muscle cells
Organism: Homo sapiens
Source: UniProt tissue, tissue

Members (3):
1. CLCN2, CLCN3, CLCN6